Organism: Homo sapiens

Receptors in cell-cell communication lists:
- PTGDR (Prostaglandin D2 receptor): listed by MetaLinksDB; metabolite binding; score 821
- PTGER1 (Prostaglandin E2 receptor EP1 subtype): listed by MetaLinksDB; metabolite binding; score 827; metabolite activation
- PTGER3 (Prostaglandin E2 receptor EP3 subtype): listed by MetaLinksDB; metabolite binding; score 824; metabolite activation
- PTGFR (Prostaglandin F2-alpha receptor): listed by MetaLinksDB; metabolite binding; score 875; metabolite activation
- PTGIR (Prostacyclin receptor): listed by MetaLinksDB; metabolite binding; score 800

Ligand: Bimatoprost